Reaction: propanoate + formate + CO = 1,2-Dihydroxy-3-ketopent-1-ene + O2
Not balanced or not checked.
Compounds:
- propanoate (MNXM1094052; chebi:17272), C3H5O2, charge -1, SMILES CCC(=O)[O-]
- formate (MNXM39; chebi:15740), CHO2, charge -1, SMILES [H]C(=O)[O-]
- CO (MNXM726637; chebi:17245), CO, charge 0, SMILES [C-]#[O+]
- 1,2-Dihydroxy-3-ketopent-1-ene (MNXM164021; sabiorkM:28204)
- O2 (MNXM735438; chebi:15379), O2, charge 0, SMILES O=O

The same reaction in each source database:
- SABIO-RK: O2 + 1,2-Dihydroxy-3-ketopent-1-ene = Formate + Propanoate + Carbon monoxide

Names: acireductone dioxygenase (Ni(2+)-requiring)
EC numbers: 1.13.11.53 (acireductone dioxygenase (Ni(2+)-requiring))
Source identifiers: SABIO-RK 12964
MetaNetX MNXR131635
